# Congenital abnormality of respiratory system
Organism: Homo sapiens
Source: DisGeNet, disease

Members (3):
- PDGFRA, TGFB2, TGFB3